microRNA: hsa-miR-4269
Species: Mus musculus
Database: miRTarBase
Content: experimentally tested microRNA to target interactions; genes are those of the organism named

Weak evidence from HITS-CLIP聽, PMID 24038734 (5):
Gmps, Samd4, Slc35e2, Unc5b, Nanos1
